pqsR-mediated PQS regulator, PmpR (pmpR, PA0964); also called yebC

Organism: Pseudomonas aeruginosa PAO1
Location: Cytoplasmic